ZNF398 (zinc finger protein 398)
Homo sapiens, CollecTRI

Content: signed transcription factor to target gene interactions collected from curated and text-mined resources

Targets with no sign in the literature, counted as activated by default (3):
- CDKN2A (cyclin dependent kinase inhibitor 2A): HTRI; PMID 19340300
- ZNF354C (zinc finger protein 354C): ExTRI; PMID 11779858
- ZNF398 (zinc finger protein 398): ExTRI; PMID 11779858
